PI3K-Akt pathway regulates polycomb group protein and stem cell maintenance
PI3K-Akt pathway regulates polycomb group protein and stem cell maintenance. Yan Liu, et al. Cell Cycle. 2013 Jan 15;12(2):199-200. PMC3575444, F1

Figure 1. PI3K-Akt signaling regulates polycomb group protein and hematopoietic stem cell self-renewal.

Candidate Homo sapiens genes, from OCR of the figure and alias matching: FUT1, PIK3CB, EZH1, EZH2, AKT3, PIK3CD, AKT1, PIK3CA, PRC1, PIK3CG, BMI1, PTEN, PIK3R6, PIK3R5, AKT2, PIK3R3, PCGF2, PIK3R4
